MNXR151089: globotriaosylceramide 3-beta-N-acetylgalactosaminyltransferase

Reaction: UDP + Globoside = Globotriaosylceramide + UDP-N-acetyl-D-galactosamine
Not balanced or not checked.
Compounds:
- UDP (MNXM1102130; keggG:G10619)
- Globoside (MNXM736490; keggG:G00094)
- Globotriaosylceramide (MNXM729468; keggG:G00093)
- UDP-N-acetyl-D-galactosamine (MNXM730213; keggG:G10611)
EC numbers: 2.4.1.79 (globotriaosylceramide 3-beta-N-acetylgalactosaminyltransferase)

The same reaction in each source database:
- KEGG R05962: UDP-N-acetyl-D-galactosamine + Globotriaosylceramide <=> UDP + Globoside
